Reaction: hexadecanoate + 1-22:6(4Z,7Z,10Z,13Z,16Z,19Z)-2-lysophosphatidylethanolamine = Phosphatidylethanolamine(22:6(4Z,7Z,10Z,13Z,16Z,19Z)/16:0) + H2O
Not balanced or not checked.
Compounds:
- hexadecanoate (MNXM108; chebi:7896), C16H31O2, charge -1, SMILES CCCCCCCCCCCCCCCC(=O)[O-]
- 1-22:6(4Z,7Z,10Z,13Z,16Z,19Z)-2-lysophosphatidylethanolamine (MNXM1091658; biggM:1agpe226)
- Phosphatidylethanolamine(22:6(4Z,7Z,10Z,13Z,16Z,19Z)/16:0) (MNXM1093912; biggM:pe226n3160)
- H2O (WATER; mnx:WATER), H2O, charge 0, SMILES [H]O[H]

The same reaction in each source database:
- BiGG: H+ + Hexadecanoate (n-C16:0) + 1-22:6(4Z,7Z,10Z,13Z,16Z,19Z)-2-lysophosphatidylethanolamine = H2O H2O + Phosphatidylethanolamine(22:6(4Z,7Z,10Z,13Z,16Z,19Z)/16:0)

Names: Phospholipase A2 (22:6(4Z,7Z,10Z,13Z,16Z,19Z)/16:0) (phosphatidylethanolamine)

Source identifiers: BiGG PLA2PE_DHA_PALM_c
MetaNetX MNXR160953
